1,6-anhydro-N-acetylmuramate degradation in Escherichia coli (strain K12)

Class: Amino-sugar metabolism

Member: Anhydro-N-acetylmuramic acid kinase, gene anmK (b1640), UniProt P77570, EC 2.7.1.170
  1,6-anhydro-N-acetyl-beta-muramate + ATP + H2O = N-acetyl-D-muramate 6-phosphate + ADP + H(+) [RHEA:24952] PMID:15901686
  Regulation: Strongly inhibited by ADP.
  Function: Catalyzes the specific phosphorylation of 1,6-anhydro-N-acetylmuramic acid (anhMurNAc) with the simultaneous cleavage of the 1,6-anhydro ring, generating MurNAc-6-P. Is required for the utilization of anhMurNAc either imported from the medium or derived from its own cell wall murein, and thus plays a role in cell wall recycling.
Member: N-acetylmuramic acid 6-phosphate etherase, gene murQ (b2428), UniProt P76535, EC 4.2.1.126
  N-acetyl-D-muramate 6-phosphate + H2O = N-acetyl-D-glucosamine 6-phosphate + (R)-lactate [RHEA:26410] PMID:15983044
  Function: Specifically catalyzes the cleavage of the D-lactyl ether substituent of MurNAc 6-phosphate, producing GlcNAc 6-phosphate and D-lactate. Is required for growth on MurNAc as the sole source of carbon and energy. Together with AnmK, is also required for the utilization of anhydro-N-acetylmuramic acid (anhMurNAc) either imported from the medium or derived from its own cell wall murein, and thus plays a role in cell wall recycling.
